Nucleolar stress model of cell cycle arrest due to perturbation in ribosome biogenesis
Evidence of p53-Dependent Cross-Talk between Ribosome Biogenesis and the Cell Cycle: Effects of Nucleolar  Protein Bop1 on G1/S Transition. Dimitri G. Pestov, et al. Mol Cell Biol. 2001 Jul;21(13):4246-4255. PMC87085, F9

Nucleolar stress model of cell cycle arrest due to perturbation in ribosome biogenesis. Expression of mutant proteins such as Bop1Δ, exposure to chemical inhibitors of synthesis, and maturation of rRNA and other ribosome components in mammalian cells induce nucleolar stress, causing cell cycle arrest by triggering activation of the p53 pathway. p53 is required for sensing cellular stress caused by a variety of conditions, including DNA damage, replication defects, and gratuitous oncogene expression.
